Organism: Canis lupus familiaris
Source: CORUM 5.0

Subunits:
1. FN1
2. ITGA5
3. ITGB1
4. SFRP2

Complex: ITGA5-ITGB1-FN1-SFRP2 complex